Reaction: ATP + Enzyme-Glutathione complex <-> Enzyme-ATP-Glutathione complex (SABIO-RK)

Trypanosoma brucei: trypanothione synthase (EC 6.3.1.9), tryS (Q8IEX1). Source: Dissecting the catalytic mechanism of Trypanosoma brucei trypanothione synthetase by kinetic analysis and computational modeling (PMID 23814051).
  ATP + Enzyme-Glutathione complex => Enzyme-ATP-Glutathione complex